Caption: The mechanisms of aerobic microbial phenol degradation. The information used in designing this figure was retrieved from the MetaCyc Metabolic Pathway Database (Caspi et al., 2018) and Kyoto Encyclopedia of Genes and Genomes (KEGG) database (Kanehisa et al., 2023; Kanehisa and Goto, 2000). This image was created using Microsoft PowerPoint
Paper: Metabolic conversion of phenol to polyhydroxyalkanoate (PHA) for addressing dual environmental challenges: A review. Izzati Sabri, et al. Curr Res Microb Sci. 2025;8(NA). PMC11830346, F3
Pathway figure: Mechanisms of aerobic microbial phenol degradation
